IKBKG: pathway-derived functional interactions
Reactome functional interaction network. Organism: Homo sapiens.

- IKBKG acts on [activation, catalysis, inhibition, same complex] CYLD.
- IKBKG acts on [activation, catalysis] NFKB1, NFKBIA, RELA.
- IKBKG acts on [catalysis, same complex, same reaction, shared input] IKBKB.
- IKBKG acts on [catalysis] IRF5, MAP2K3, MAP2K4, MAP2K6, MAP2K7, MAP3K8, NFKB2, NFKBIB, NFKBIE, REL, SLC15A4, SNAP23, TASL, TNIP2.
- IKBKG acts on and is acted on by [activation, catalysis, same complex, same reaction, shared input] CHUK.
- IKBKG acts on and is acted on by [activation, catalysis, same complex, shared input] NOD1, NOD2, RIPK2.
- IKBKG inhibits (-) [inhibition, shared input] RPS27A, UBA52, UBB, UBC.
- IKBKG inhibits (-) and is acted on by [activation, catalysis, inhibition, same complex, shared input] MAP3K7, TAB1, TAB2.
- IKBKG inhibits (-) and is acted on by [catalysis, inhibition, same complex, shared input] TAB3.
- IKBKG inhibits (-) and is acted on by [catalysis, inhibition] ALPK1, TIFA.
- IKBKG is acted on by [activation, catalysis, inhibition, same complex, shared input] IRAK1, TRAF6.
- IKBKG is acted on by [activation, catalysis, inhibition, shared input] UBE2N, UBE2V1.
- IKBKG is acted on by [activation, catalysis, inhibition] IRAK2.
- IKBKG is acted on by [activation, catalysis, same complex, shared input] BCL10, CARD11, MALT1.
- IKBKG is acted on by [activation, catalysis] MAP3K1, PDPK1, PRKCQ.
- IKBKG is acted on by [activation, same complex, same reaction, shared input] PRKCA.
- IKBKG is acted on by [activation, same complex, shared input] CD14, FADD, LY96, TICAM1, TLR3, TLR4.
- IKBKG is acted on by [activation] AKT1, BTK, CD36, FAS, FASLG, FGA, FGB, FGG, FLNA, HMGB1, IRAK4, MAP3K3, MAP4K4, MYD88, NGFR, PRKCB, PRKCE, PRKCI, PRKCZ, RIPK3, S100A1, S100A8, S100A9, SQSTM1, TIRAP, TLR1, TLR2, TLR6, TNFRSF10A, TNFRSF10B, TNFSF10, UBE2D3, ZBP1.
- IKBKG is acted on by [catalysis, same complex, shared input] IFIH1, MAVS, RIGI, RNF135, TRIM25, TRIM4.
- IKBKG is acted on by [catalysis, same reaction] PTK2.
- IKBKG is acted on by [catalysis] ITCH, PIAS4.
- IKBKG is functionally linked, without direction, to [activation, catalysis, inhibition, same complex, shared input] TRAF2.
- IKBKG is functionally linked, without direction, to [activation, inhibition, same complex, shared input] BIRC2, BIRC3, CASP8, RBCK1, RIPK1, RNF31, SHARPIN, TNF, TNFRSF1A, TRADD.
- IKBKG is functionally linked, without direction, to [activation, inhibition] NGF.
- IKBKG is functionally linked, without direction, to [catalysis, inhibition, shared input] TNFAIP3.
- IKBKG is functionally linked, without direction, to [same complex, same reaction, shared input] ERC1, USP18.
- IKBKG is functionally linked, without direction, to [same complex, shared input] ATM, CASP10, EIF2AK2, N4BP1, NLRX1, TICAM2.
- IKBKG is functionally linked, without direction, to [same reaction] GNA11, GNAQ, MAPK3.
- IKBKG is functionally linked, without direction, to [shared input] SUMO1, UBE2I.
- IKBKG is inhibited by (-) [inhibition, same complex, shared input] FKBP5, RACK1.
- IKBKG is inhibited by (-) [inhibition, same complex] SPATA2.
- IKBKG is inhibited by (-) [inhibition] GAB2, HEL-S-96, IFI44, IFI44L, NKIRAS1, NKIRAS2, NTRK1, OPTN.